TP53AIP1: pathway-derived functional interactions
Reactome functional interaction network. Organism: Homo sapiens.

- TP53AIP1 is acted on by [expression control] EP300, MEF2A, NFKB1, RAD21.